Category: Bronchus
Organism: Homo sapiens
Source: UniProt tissue, tissue

Members (4):
1. CLCN3, CLEC5A, MUC2, PRSS8